L-tyrosine degradation III

Organism: Saccharomyces cerevisiae S288C
Source: YeastPathways SGD 22.5

Identifier: PWY3O-4108
Pathway class: L-tyrosine Degradation
Evidence: experimental
References: PMID 13750129, 13546168, 9491082, 9491083

Summary:
While Saccharomyces cerevisiae can use most amino acids as their sole nitrogen source, they can only use a few amino acids as a carbon source to support growth. This is in contrast to most eukaryotes and some fungi, which can metabolize amino acids completely, utilizing them as sole sources of carbon and nitrogen. S. cerevisiae degrade the aromatic amino acids (tyrosine, phenylalanine, and tryptophan) and branched-chain amino acids (valine, leucine, and iso-leucine) via the Ehrlich pathway [PMID 10989420]. This pathway is comprised of the following steps: 1) deamination of the amino acid to the corresponding alpha-keto acid; 2) decarboxylation of the resulting alpha-keto acid to the respective aldehyde; and, 3) reduction of the aldehyde to form the corresponding long chain or complex alcohol, known as a fusel alcohol or fusel oil [PMID 10989420]. Fusel alcohols are important flavor and aroma compounds in yeast-fermented food products and beverages (as reported in [PMID 9546164].

Both the constitutive aromatic aminotransferase I (ARO8p) and the inducible aromatic aminotransferase II (ARO9p) can catalyze the initial reaction in tyrosine degradation [PMID 6763508]. In vitro studies demonstrated that Aro9p is active with phenylpyruvate, pyruvate, or p-hydroxyphenylpyruvate, but not 2-oxoglutarate as the amino acceptor, while Aro8p is active with phenylpyruvate, pyruvate, or 2-oxoglutarate [PMID 6763508]. Aro9p is induced by aromatic amino acids and is subject to nitrogen regulation [PMID 6763508, 10207060].

Reaction steps:
1. L-tyrosine + 2-oxoglutarate <=> 4-hydroxyphenylpyruvate + L-glutamate (EC 2.6.1.1, 2.6.1.57, 2.6.1.5, 2.6.1.27; TYROSINE-AMINOTRANSFERASE-RXN)
   enzyme: L-tyrosine:2-oxoglutarate aminotransferase, encoded by ARO8 (YGL202W); cofactors: pyridoxal 5'-phosphate; evidence: experimental, PMID 9491082
2. L-tyrosine + pyruvate <=> 4-hydroxyphenylpyruvate + L-alanine (EC 2.6.1.58; RXN3O-4157)
   enzyme: L-tyrosine:pyruvate aminotransferase, encoded by ARO9 (YHR137W); evidence: experimental, PMID 9491082
3. H+ + 4-hydroxyphenylpyruvate => CO2 + (4-hydroxyphenyl)acetaldehyde (EC 4.1.1.80; 4.1.1.80-RXN)
   enzyme: 4-hydroxyphenylpyruvate carboxy-lyase, encoded by PDC6 (YGR087C), PDC1 (YLR044C); evidence: experimental, PMID 12499363
   follows step 1
4. H+ + (4-hydroxyphenyl)acetaldehyde + NADH => 4-tyrosol + NAD+ (EC 1.1.1.1; RXN3O-4113)
   enzyme: tyrosol dehydrogenase, encoded by ADH5 (YBR145W), ADH4 (YGL256W), ADH3 (YMR083W); evidence: experimental, PMID 12499363
   enzyme: tyrosol dehydrogenase, encoded by ADH2 (YMR303C); evidence: experimental, PMID 320000
   enzyme: tyrosol:NAD+oxidoreductase, encoded by ADH1 (YOL086C); evidence: experimental, PMID 320000

Genes (10): ARO8, ARO9, PDC6, PDC1, ADH5, ADH4, ADH3, ADH2, ADH1, PDC5
